Receptor: Il2rb
Organism: Mus musculus
Protein name: Interleukin-2 receptor subunit beta

Ligands in cell-cell communication lists:
1. Il15 (Interleukin-15): listed by Baccin 2020, Cain 2020, CellTalkDB, ConnectomeDB2025, NicheNet v1, OmniPath ligrecextra, Skelly 2018, Yuzwa 2016; inferred from the human pair; stimulation; Interleukin; secreted ligand; curators' verdict: correct; PMID 28507024, 8026467, 9176231, 15265897, 16189514, 23104097, 10903799, 19710453, 25416956, 8178155
2. Il2 (Interleukin-2): listed by Baccin 2020, Cain 2020, CellTalkDB, ConnectomeDB2025, NicheNet v1, OmniPath ligrecextra, Skelly 2018, Yuzwa 2016; inferred from the human pair; stimulation; Interleukin; secreted ligand; curators' verdict: correct; PMID 10662798, 16574670, 11035066, 2487683, 3108674, 8049354, 3095922, 3098894, 8568232, 15265897, 1940342, 16477002, 15178252, 22446627, 3116143, 8260650, 28405498, 8006584, 16293754, 15933202
3. Il1rn (Interleukin-1 receptor antagonist protein): listed by OmniPath ligrecextra; inhibition
4. Il4 (Interleukin-4): listed by ConnectomeDB2025; PMID 11035066
5. Il9 (Interleukin-9): listed by ConnectomeDB2025; PMID 11035066
6. Pik3cb (Phosphatidylinositol 4,5-bisphosphate 3-kinase catalytic subunit beta isoform): listed by NicheNet v1; predicted